Organism: Methanococcus maripaludis (strain DSM 14266 / JCM 13030 / NBRC 101832 / S2 / LL)

Sub-pathway: 5,10-methenyl-5,6,7,8-tetrahydromethanopterin from CO(2)
Step 1 of 3: Tungsten-containing formylmethanofuran dehydrogenase 2 subunit B, gene fwdB (MMP1691), UniProt Q6LWL8, EC 1.2.7.12
  N-formylmethanofuran + 2 oxidized [2Fe-2S]-[ferredoxin] + H2O = methanofuran + 2 reduced [2Fe-2S]-[ferredoxin] + CO2 + H(+) [RHEA:19841]
  Cofactors: W-bis(molybdopterin guanine dinucleotide)
  Function: Catalyzes the reversible oxidation of CO(2) and methanofuran (MFR) to N-formylmethanofuran (CHO-MFR). This enzyme is oxygen-labile.
Step 1 of 3: Tungsten-containing formylmethanofuran dehydrogenase 2 subunit C, gene fwdC (MMP1249), UniProt P0CW43, EC 1.2.7.12
  N-formylmethanofuran + 2 oxidized [2Fe-2S]-[ferredoxin] + H2O = methanofuran + 2 reduced [2Fe-2S]-[ferredoxin] + CO2 + H(+) [RHEA:19841]
  Function: Catalyzes the reversible oxidation of CO(2) and methanofuran (MFR) to N-formylmethanofuran (CHO-MFR). This enzyme is oxygen-labile.
Step 3 of 3: Methenyltetrahydromethanopterin cyclohydrolase, gene mch (MMP1191), UniProt Q6LY02, EC 3.5.4.27
  5,10-methenyl-5,6,7,8-tetrahydromethanopterin + H2O = N(5)-formyl-5,6,7,8-tetrahydromethanopterin + H(+) [RHEA:19053]
  Location: Cytoplasm
  Function: Catalyzes the reversible interconversion of 5-formyl-H(4)MPT to methenyl-H(4)MPT(+).
  Evidence for the pathway: by sequence model

Sub-pathway: 5,10-methylene-5,6,7,8-tetrahydromethanopterin from 5,10-methenyl-5,6,7,8-tetrahydromethanopterin (coenzyme F420 route)
Step 1 of 1: F420-dependent methylenetetrahydromethanopterin dehydrogenase, gene mtd (MMP0372), UniProt Q6M099, EC 1.5.98.1
  5,10-methylenetetrahydromethanopterin + oxidized coenzyme F420-(gamma-L-Glu)(n) + 2 H(+) = 5,10-methenyl-5,6,7,8-tetrahydromethanopterin + reduced coenzyme F420-(gamma-L-Glu)(n) [RHEA:16721]
  Evidence for the pathway: by sequence model

Sub-pathway: 5,10-methylene-5,6,7,8-tetrahydromethanopterin from 5,10-methenyl-5,6,7,8-tetrahydromethanopterin (hydrogen route)
Step 1 of 1: 5,10-methenyltetrahydromethanopterin hydrogenase, gene hmd (MMP0127), UniProt Q6M0Z1, EC 1.12.98.2
  5,10-methenyl-5,6,7,8-tetrahydromethanopterin + H2 = 5,10-methylenetetrahydromethanopterin + H(+) [RHEA:20017]
  Function: Catalyzes the reversible reduction of methenyl-H(4)MPT(+) to methylene-H(4)MPT.
  Evidence for the pathway: by sequence model

Sub-pathway: methyl-coenzyme M from 5,10-methylene-5,6,7,8-tetrahydromethanopterin
Step 2 of 2: Tetrahydromethanopterin S-methyltransferase subunit A, gene mtrA (MMP1564), UniProt Q6LWZ0, EC 7.2.1.4
  5-methyl-5,6,7,8-tetrahydromethanopterin + coenzyme M + 2 Na(+)(in) = 5,6,7,8-tetrahydromethanopterin + methyl-coenzyme M + 2 Na(+)(out) [RHEA:53492]
  Cofactors: 5-hydroxybenzimidazolylcob(I)amide
  Location: Cell membrane; Single-pass membrane protein
  Function: Part of a complex that catalyzes the formation of methyl-coenzyme M and tetrahydromethanopterin from coenzyme M and methyl-tetrahydromethanopterin. This is an energy-conserving, sodium-ion translocating step.
  Evidence for the pathway: by sequence model
Step 2 of 2: Tetrahydromethanopterin S-methyltransferase subunit B, gene mtrB (MMP1563), UniProt Q6LWZ1, EC 7.2.1.4
  5-methyl-5,6,7,8-tetrahydromethanopterin + coenzyme M + 2 Na(+)(in) = 5,6,7,8-tetrahydromethanopterin + methyl-coenzyme M + 2 Na(+)(out) [RHEA:53492]
  Location: Cell membrane; Single-pass membrane protein
  Evidence for the pathway: by sequence model
Step 2 of 2: Tetrahydromethanopterin S-methyltransferase subunit C, gene mtrC (MMP1562), UniProt Q6LWZ2, EC 7.2.1.4
  5-methyl-5,6,7,8-tetrahydromethanopterin + coenzyme M + 2 Na(+)(in) = 5,6,7,8-tetrahydromethanopterin + methyl-coenzyme M + 2 Na(+)(out) [RHEA:53492]
  Location: Cell membrane; Multi-pass membrane protein
  Evidence for the pathway: by sequence model
Step 2 of 2: Tetrahydromethanopterin S-methyltransferase subunit D, gene mtrD (MMP1561), UniProt Q6LWZ3, EC 7.2.1.4
  5-methyl-5,6,7,8-tetrahydromethanopterin + coenzyme M + 2 Na(+)(in) = 5,6,7,8-tetrahydromethanopterin + methyl-coenzyme M + 2 Na(+)(out) [RHEA:53492]
  Location: Cell membrane; Multi-pass membrane protein
  Function: Part of a complex that catalyzes the formation of methyl-coenzyme M and tetrahydromethanopterin from coenzyme M and methyl-tetrahydromethanopterin. This is an energy-conserving, sodium-ion translocating step.
  Evidence for the pathway: by sequence model
Step 2 of 2: Tetrahydromethanopterin S-methyltransferase subunit E, gene mtrE (MMP1560), UniProt Q6LWZ4, EC 7.2.1.4
  5-methyl-5,6,7,8-tetrahydromethanopterin + coenzyme M + 2 Na(+)(in) = 5,6,7,8-tetrahydromethanopterin + methyl-coenzyme M + 2 Na(+)(out) [RHEA:53492]
  Location: Cell membrane; Multi-pass membrane protein
  Function: Part of a complex that catalyzes the formation of methyl-coenzyme M and tetrahydromethanopterin from coenzyme M and methyl-tetrahydromethanopterin. This is an energy-conserving, sodium-ion translocating step.
  Evidence for the pathway: by sequence model
Step 2 of 2: Tetrahydromethanopterin S-methyltransferase subunit G, gene mtrG (MMP1566), UniProt Q6LWY8, EC 7.2.1.4
  5-methyl-5,6,7,8-tetrahydromethanopterin + coenzyme M + 2 Na(+)(in) = 5,6,7,8-tetrahydromethanopterin + methyl-coenzyme M + 2 Na(+)(out) [RHEA:53492]
  Location: Cell membrane; Single-pass membrane protein
  Function: Part of a complex that catalyzes the formation of methyl-coenzyme M and tetrahydromethanopterin from coenzyme M and methyl-tetrahydromethanopterin. This is an energy-conserving, sodium-ion translocating step.
  Evidence for the pathway: by sequence model
Step 2 of 2: Tetrahydromethanopterin S-methyltransferase subunit H, gene mtrH (MMP1567), UniProt Q6LWY7, EC 7.2.1.4
  5-methyl-5,6,7,8-tetrahydromethanopterin + coenzyme M + 2 Na(+)(in) = 5,6,7,8-tetrahydromethanopterin + methyl-coenzyme M + 2 Na(+)(out) [RHEA:53492]
  Evidence for the pathway: by sequence model

Pathway: methanogenesis from CO(2) (one-carbon metabolism) in Methanococcus maripaludis (strain DSM 14266 / JCM 13030 / NBRC 101832 / S2 / LL).
